Candidate Homo sapiens genes, from OCR of the figure and alias matching: USP13, PTEN, OTUD3, PDK1, USP1, MTOR, SMAD7, SMAD4, CYLD, VHL, UCHL1

Caption: Roles of DUBs in the PI3K, TGF-β and HIF-1α signaling pathway in HNSCC. PI3K signaling pathway: Activated PI3K catalyzes PIP2 to generate PIP3, which acts as a second messenger and recruits PDK1 and AKT proteins to the plasma membrane. Subsequently, PDK1 phosphorylates and activates AKT proteins, activating downstream pathways. USP13 and OTUD3 can deubiquitinate PTEN, thereby increasing PTEN protein stability and inhibiting carcinogenic PI3K/AKT signaling. USP1 is involved in the PI3K/AKT signaling pathway by removing K63-linked polyubiquitin chains on AKT. TGF-β signaling pathway: Activated TGF-β ligand interacts with TGF-βRI and TGF-βRII, forming a tetrameric complex. Subsequently, TGF-βRII phosphorylates TGF-βRI. SMAD 2/3 may be phosphorylated by activated TGF-βRI and form heteromeric complexes with SMAD4. Finally, SMAD 2/3-SMAD4 complexes are transported into the nucleus and regulate gene expression. CYLD stabilizes TGF-βRI by removing the K63-linked polyubiquitin chain on Smad7 and consequently promotes TGF-β signaling. HIF-1α pathway: Under aerobic conditions, PDH hydroxylates HIF-1α. Next, VHL mediates HIF-1α to be rapidly and persistently degraded by the proteasome pathway. Under hypoxia, the activity of PHD and VHL is inhibited by low oxygen, leading to stabilization and activation of HIF-1α. UCHL1 has been reported to inhibit the VHL-mediated ubiquitination of HIF-1α. PI3K, phosphoinositide 3-kinase; CYLD, lysine 63 deubiquitinase; TGF-β, transforming growth factor-β; HIF-1α, hypoxia-inducible factor-1α; PIP2, phosphatidylinositol 4,5-biphosphate; PIP3, phosphatidylinositol-3,4,5-trisphosphate; PDK1, 3-phosphoinositide-dependent protein kinase 1; AKT, protein kinase B; USPs, ubiquitin-specific proteases; OTUD3, OTU domain-containing protein 3; PTEN, phosphatase and tensin homolog; SMAD, SMA and MAD-related; PHD, prolyl hydroxylase; VHL, von Hippel-Lindau; UCHs, ubiquitin carboxy-terminal hydrolases
Paper: Effect of deubiquitinases in head and neck squamous cell carcinoma (Review). Jiahui Wang, et al. Oncol Lett. 2025 Jun;29(6). PMC12056481, F3
Pathway figure: DUBs in the PI3K, TGFB and HIF-1A signaling pathway in HNSCC
